cobamamide
Bos taurus, Comparative Toxicogenomics Database, MeSH C000913

Interactions in context:
- [[Folic Acid co-treated with Vitamin B 12] affects the susceptibility to cobamamide] which affects the activity of MMUT protein (PMID 17582128)
